Reaction: UDP (MNXM1102128) + H(+) (MNXM1) + loliose (MNXM5813) = sucrose (MNXM1104180) + UDP-alpha-D-galactose (MNXM1104754)
Mass and charge balanced.

The same reaction in each source database:
- MetaCyc: UDP-alpha-D-galactose + sucrose => H+ + UDP + loliose
- Rhea: sucrose + UDP-alpha-D-galactose = loliose + UDP + H(+)
- ModelSEED: UDP-galactose + Sucrose = UDP + alpha-D-Gal-(1->3)-alpha-D-Gal-(1->2)-beta-D-Fru
- ModelSEED: Sucrose + UDP-D-galactopyranose = UDP + alpha-D-Gal-(1->3)-alpha-D-Gal-(1->2)-beta-D-Fru

Names: loliose synthase; RXN-9934.c
EC numbers: 2.4.1; 2.4.1.-; 2.4.1.n2 (loliose synthase)
Source identifiers: MetaCyc RXN-9934, Rhea 25670, ModelSEED rxn25943, ModelSEED rxn48264
MetaNetX MNXR123081
